MNXR170798: cyclooctatin synthase

Reaction: AH2 + cyclooctat-9-ene-5,7-diol + O2 = cyclooctatin + A + H2O
Not balanced or not checked.
Compounds:
- AH2 (MNXM1105763; chebi:17499), H4*, charge 0, SMILES [H][*]([H])([H])[H]
- cyclooctat-9-ene-5,7-diol (MNXM148175; chebi:141020), C20H34O2, charge 0, SMILES CC(C)[C@H]1CC[C@]2(C)C[C@H]3[C@@H]([C@H](O)C[C@H]3C)[C@@](C)(O)C/C=C/12
- O2 (MNXM735438; chebi:15379), O2, charge 0, SMILES O=O
- cyclooctatin (MNXM149006; chebi:78370), C20H34O3, charge 0, SMILES CC(C)[C@H]1CC[C@]2(C)C[C@@H]3[C@H](CO)C[C@@H](O)[C@H]3[C@@](C)(O)C/C=C/12
- A (MNXM35; chebi:13193), H4*, charge 0, SMILES [H][*]([H])([H])[H]
- H2O (WATER; mnx:WATER), H2O, charge 0, SMILES [H]O[H]
EC numbers: 1.14.99.62 (cyclooctatin synthase)

The same reaction in each source database:
- Rhea 56824: cyclooctat-9-ene-5,7-diol + AH2 + O2 = cyclooctatin + A + H2O
